Mechanisms of ionizing radiation sensitizing and resistant effects in various subtypes of breast cancer and irradiation-induced apoptosis
The prognosis comparison of different molecular subtypes of breast tumors after radiotherapy and the intrinsic reasons for their distinct radiosensitivity. Lin He, et al. Cancer Manag Res. 2019;11:5765-5775. PMC6612049, F1

The mechanisms of ionizing radiation sensitizing and resistant effects in various subtypes of breast cancer and irradiation-induced apoptosis. †The arrows with identical color on different subtypes or cells indicate consecutively acting pathways.Abbreviations: VPA, valproic acid; EMT, epithelial-mesenchymal transition; HIS, histamine and its receptor 1 agonist; Piper L, Piper longumine; HER2, human epidermal growth factor receptor 2; TNBC, triple negative breast cancer; EGFR, epidermal growth factor receptor; EGFRph, phosphorylated EGFR; H3ac/me, acetylated and methylated histone 3, H3K56ac, acetylated H3K56; HR, homologous recombinational repair pathway; NHEJ, non-homologous end joining pathway.

Candidate Homo sapiens genes, from OCR of the figure and alias matching: UBE2D3, EGFR, CTNNB1, BAX, BCL2, RAD51, BRCA1, LCN2, MTOR
